Organism: Coxiella burnetii (strain Dugway 5J108-111)

Sub-pathway: L-methionine from L-homocysteine (MetE route)
Step 1 of 1: 5-methyltetrahydropteroyltriglutamate--homocysteine methyltransferase, gene metE (CBUD_2144), UniProt A9KDA0, EC 2.1.1.14
  5-methyltetrahydropteroyltri-L-glutamate + L-homocysteine = tetrahydropteroyltri-L-glutamate + L-methionine [RHEA:21196]
  Cofactors: Zn(2+)
  Evidence for the pathway: by sequence model

Pathway: L-methionine biosynthesis via de novo pathway (amino-acid biosynthesis) in Coxiella burnetii (strain Dugway 5J108-111).
